Complex: DPP4-GPC3 complex
Species: Homo sapiens
Database: CORUM
Description: A GPC3-conferred inhibition of CD26 leads to a growth-inhibiting effect at the cellular and, possibly, whole organism level.
Synonyms: CD26-GPC3 complex
Functions: negative regulation of cell population proliferation
Disease: GPC3 is partially or completely deleted in Simpson-Golabi-Behmel syndrome (SGBS), a rare X-linked condition characterized by pre- and postnatal overgrowth and various visceral and skeletal dysmorphisms. GPC3 is a negative regulator of cell proliferation consistent with the general overgrowth observed in both the SGBS patients as well as GPC3-deficient mice.
Cell line: Cos-1 cells
Purification: coimmunoprecipitation
Reference: PMID 17549790

Subunits (2):
- DPP4 (dipeptidyl peptidase 4): Dipeptidyl peptidase 4
- GPC3 (glypican 3): Glypican-3
